schizandrin C
Homo sapiens, Comparative Toxicogenomics Database, MeSH C031409

Interactions in context:
- schizandrin C inhibits the reaction [regorafenib results in decreased expression of EPHA2 mRNA] (PMID 39348200)
- schizandrin C inhibits the reaction [regorafenib results in increased cleavage of PARP1 protein] (PMID 39348200)

Effects on cell and tissue processes:
- schizandrin C inhibits the reaction [regorafenib results in increased positive regulation of apoptotic process], in Myocytes, Cardiac, Cell Line (PMID 39348200)
